Organism: Homo sapiens

Regulation collected from pathway and interaction resources:
- AR (Androgen receptor) regulates transcription of [this gene product] [HTRIdb; PMID 20610535]
- FOXP3 (Forkhead box protein P3) regulates transcription of [this gene product] [HTRIdb; PMID 20554955]

Intercellular roles and location: intracellular

Target: CRYL1
Identifier: Q9Y2S2
Protein name: Lambda-crystallin homolog